Ortholog: hydroxycarboxylate dehydrogenase B
KEGG ortholog K13574
Symbol: hcxB
EC: 1.1.1.237, 1.1.1.-

[Reactions catalysed]
* Phenyllactate + NAD+ <=> Phenylpyruvate + NADH + H+ (R01370)
* Phenyllactate + NADP+ <=> Phenylpyruvate + NADPH + H+ (R01371)
* (R)-3-(4-Hydroxyphenyl)lactate + NAD+ <=> 3-(4-Hydroxyphenyl)pyruvate + NADH + H+ (R03337)
* (R)-3-(4-Hydroxyphenyl)lactate + NADP+ <=> 3-(4-Hydroxyphenyl)pyruvate + NADPH + H+ (R03339)

[Pathways]
* Tyrosine metabolism (map00350)
* Phenylalanine metabolism (map00360)
* Metabolic pathways (map01100)
* Biosynthesis of secondary metabolites (map01110)

[Functional classification]
* Enzymes > 1. Oxidoreductases > 1.1  Acting on the CH-OH group of donors > 1.1.1  With NAD+ or NADP+ as acceptor > 1.1.1.237  hydroxyphenylpyruvate reductase

[Genes in model organisms]
* Escherichia coli K-12 MG1655: hcxB

[Cross-references]
* COG: COG2055
* GO: 0047995

[References]
* Ohmori H. Structural analysis of the rhlE gene of Escherichia coli. Jpn J Genet 69:1-12 (1994) PMID:8037924
* Sevin DC et al. Nontargeted in vitro metabolomics for high-throughput identification of novel enzymes in Escherichia coli. Nat Methods 14:187-194 (2017) doi:10.1038/nmeth.4103
